GLYCINE, SERINE, AND THREONINE METABOLISM in Cricetulus griseus
Subsystem of iCHOv1, a genome-scale metabolic model of Cricetulus griseus. It holds 6 reactions and 9 genes.

1. Aldose reductase, EC 1.2.1.19, 1.2.1.49, 1.2.1.23
   H2O + Methylglyoxal + Nicotinamide adenine dinucleotide phosphate → 2 H+ + Nicotinamide adenine dinucleotide phosphate - reduced + Pyruvate  (cytosol)
   Genes: Akr1b1

2. Glycine cleavage system  mitochondrial, EC 1.4.4.2, 1.8.1.4, 2.1.2.10
   Glycine + Nicotinamide adenine dinucleotide + 5,6,7,8-Tetrahydrofolate ⇌ CO2 + 5,10-Methylenetetrahydrofolate + Nicotinamide adenine dinucleotide - reduced + Ammonium  (mitochondria)
   Genes: (Amt and Dld and Gcsh) or (Amt and LOC100774281 and Gcsh)

3. Serine racemase, EC 5.1.1.18, 5.1.1.10
   L-Serine ⇌ D-Serine  (cytosol)
   Genes: Srr

4. Serine-pyruvate aminotransferase (irreversible), peroxisomal, EC 2.6.1.51
   Pyruvate + L-Serine ⇌ L-Alanine + Hydroxypyruvate  (peroxisome/glyoxysome)
   Genes: Agxt

5. L-threonine 3-dehydrogenase, mitochondrial, EC 1.1.1.103
   Nicotinamide adenine dinucleotide + L-Threonine ⇌ L-2-Amino-3-oxobutanoate + H+ + Nicotinamide adenine dinucleotide - reduced  (mitochondria)
   Genes: LOC100759874

6. Threonine aldolase, EC 4.1.2.5, 4.1.2.48
   L-Threonine → Acetaldehyde + Glycine  (cytosol)
   Genes: LOC100769555